Pathway figure: Tyrosine kinase receptors pathway
Paper: General Aspects of Colorectal Cancer. Josep J. Centelles. ISRN Oncol. 2012;2012:139268. PMC3504424, Figure 4
Text mining of the figure suggests these Homo sapiens genes: EGFR, GRB2, PTEN, PDK1, RHO, MYC, FOS, JUN, SRF, ATF2

Caption: Tyrosine kinase receptors pathway. Tyrosine kinase receptors include the following dimmers receptors: EGFR, epidermal growth factor receptor (also known as HER2 or ErbB2); HER, human epidermal growth factor receptor; VEGFR, vascular endothelial growth factor receptor; FGFR, fibroblast growth factor receptor; PDGFR, platelet-derived growth factor receptor. IGFR, insulin growth factor receptor, is also a tyrosine kinase receptor. When a growth factor binds to the receptor, a cascade of phosphorylations is initiated, which finishes with activation of transcription genes (adapted from []).
